a 3-hydroxy-fatty acyl-CoA (cpd40209) in ModelSEED biochemistry

formula C24H35N7O18P3RS, charge -4; SMILES *C(O)CC(=O)SCCNC(=O)CCNC(=O)[C@H](O)C(C)(C)COP(=O)([O-])OP(=O)([O-])OC[C@H]1O[C@@H](n2cnc3c(N)ncnc32)[C@H](O)[C@@H]1OP(=O)([O-])[O-]

Synonyms: 3-hydroxy fatty acyl-coenzyme A(4-)

MetaCyc 3-HYDROXYACYL-COA; ChEBI 65102

Formed in:
- NADPH + H+ + a 3-oxo-fatty acyl-CoA <=> NADP + a 3-hydroxy-fatty acyl-CoA (rxn50235)
Consumed in:
- a 3-hydroxy-fatty acyl-CoA <=> H2O + a (2E)-enoyl-CoA (rxn50237)